Reactions and enzymes of one metabolic pathway
1. pyruvate + D-glyceraldehyde 3-phosphate = 1-deoxy-D-xylulose 5-phosphate + CO2
   enzyme: 1-deoxy-D-xylulose-5-phosphate synthase (EC 2.2.1.7) [Escherichia coli K-12 dxs; Arabidopsis thaliana DXS; Bacillus subtilis subsp. subtilis str. 168 dxs]
   note: natural substrates
   ids: KEGG R05636; MetaCyc DXS-RXN; SABIO-RK 5234; BRENDA BR37092,BS260856
2. ATP + [ThiS] = diphosphate + adenylyl-[ThiS]
   enzyme: sulfur carrier protein ThiS adenylyltransferase (EC 2.7.7.73) [Escherichia coli K-12 thiF; Bacillus subtilis subsp. subtilis str. 168 thiF]
   note: natural substrates, protein
   ids: MetaCyc RXN-9789; BRENDA BR49425
3. glycine + O2 = 2-iminoacetate + H2O2
   enzyme: glycine oxidase (EC 1.4.3.19) [Bacillus subtilis subsp. subtilis str. 168 thiO]; no enzyme assigned
   note: A flavoenzyme containing non-covalently bound FAD. The enzyme from |FRAME: TAX-1423| is active with |FRAME: GLY|, |FRAME: SARCOSINE|, |FRAME: CPD-10490|, |FRAME: D-ALANINE|, |FRAME: CPD0-1952|, |FRAME: D-PROLINE|, |FRAME: CPD-11619| and |FRAME: CPD-14303|. It differs from |FRAME: D-AMINO-ACID-OXIDASE-RXN "EC 1.4.3.3, D-amino-acid oxidase"|, due to its activity on sarcosine and D-pipecolate.; natural substrates
   ids: KEGG R07463; MetaCyc RXN-12614; BRENDA BR50097
4. [L-cysteine desulfurase]-S-sulfanyl-L-cysteine + carboxy-adenylated-[ThiS sulfur-carrier protein] + reduced two electron carrier = thiocarboxylated-[ThiS sulfur-carrier protein] + [L-cysteine desulfurase]-L-cysteine + AMP + oxidized electron carrier + H+
   enzyme: no enzyme assigned
   note: natural substrates, generic, protein
   ids: MetaCyc RXN-12621
5. L-cysteine + [L-cysteine desulfurase]-L-cysteine = L-alanine + [L-cysteine desulfurase]-S-sulfanyl-L-cysteine
   enzyme: no enzyme assigned
   note: natural substrates, protein
   ids: MetaCyc RXN0-308
6. 1-deoxy-D-xylulose 5-phosphate + 2-iminoacetate + thiocarboxylated-[ThiS sulfur-carrier protein] = 2-[(2R,5Z)-2-carboxy-4-methylthiazol-5(2H)-ylidene]ethyl phosphate + H2O + [ThiS sulfur-carrier protein]
   enzyme: thiazole synthase (EC 2.8.1.10) [Escherichia coli K-12 thiG; Bacillus subtilis subsp. subtilis str. 168 thiG]
   note: natural substrates, protein
   ids: MetaCyc THIAZOLSYN2-RXN
7. 2-[(2R,5Z)-2-carboxy-4-methylthiazol-5(2H)-ylidene]ethyl phosphate = 2-(2-carboxy-4-methylthiazol-5-yl)ethyl phosphate
   enzyme: thiazole tautomerase (EC 5.3.99.10) [Bacillus subtilis subsp. subtilis str. 168 tenI]
   note: natural substrates
   ids: MetaCyc RXN-12609; BRENDA BR50087
Gene names in square brackets are Swiss-Prot proteins with that EC number.

Pathway: thiazole component of thiamine diphosphate biosynthesis II (MetaCyc pathway; reactions matched in BKMS-react)